Isopentenyl diphosphate biosynthesis via DXP pathway in Geobacter sp. (strain M21)

Class: Isoprenoid biosynthesis

Sub-pathway: isopentenyl diphosphate from 1-deoxy-D-xylulose 5-phosphate
Step 1 of 6: 1-deoxy-D-xylulose 5-phosphate reductoisomerase, gene dxr (GM21_1491), UniProt C6E518, EC 1.1.1.267
  1-deoxy-D-xylulose 5-phosphate + NADPH + H(+) => 2-C-methyl-D-erythritol 4-phosphate + NADP(+) [RHEA:13717]
  Cofactors: Mg(2+), Mn(2+)
  Function: Catalyzes the NADPH-dependent rearrangement and reduction of 1-deoxy-D-xylulose-5-phosphate (DXP) to 2-C-methyl-D-erythritol 4-phosphate (MEP).
  Evidence for the pathway: by sequence model
Step 3 of 6: 4-diphosphocytidyl-2-C-methyl-D-erythritol kinase, gene ispE (GM21_1446), UniProt C6E4K5, EC 2.7.1.148
  4-CDP-2-C-methyl-D-erythritol + ATP = 4-CDP-2-C-methyl-D-erythritol 2-phosphate + ADP + H(+) [RHEA:18437]
  Function: Catalyzes the phosphorylation of the position 2 hydroxy group of 4-diphosphocytidyl-2C-methyl-D-erythritol.
  Evidence for the pathway: by sequence model
Step 6 of 6: 4-hydroxy-3-methylbut-2-enyl diphosphate reductase, gene ispH (GM21_0994), UniProt C6E2B3, EC 1.17.7.4
  isopentenyl diphosphate + 2 oxidized [2Fe-2S]-[ferredoxin] + H2O = (2E)-4-hydroxy-3-methylbut-2-enyl diphosphate + 2 reduced [2Fe-2S]-[ferredoxin] + 2 H(+) [RHEA:24488]
  dimethylallyl diphosphate + 2 oxidized [2Fe-2S]-[ferredoxin] + H2O = (2E)-4-hydroxy-3-methylbut-2-enyl diphosphate + 2 reduced [2Fe-2S]-[ferredoxin] + 2 H(+) [RHEA:24825]
  Cofactors: [4Fe-4S] cluster
  Evidence for the pathway: by sequence model
